MNXR204170: reaction in the MetaNetX namespace

Reaction: hexadecanoyl-CoA + Lysophosphatidic acid (homo sapiens) = phosphatidate(2-) + CoA
Not balanced or not checked.
Compounds:
- hexadecanoyl-CoA (MNXM1106160; chebi:57379), C37H62N7O17P3S, charge -4, SMILES CCCCCCCCCCCCCCCC(=O)SCCNC(=O)CCNC(=O)[C@H](O)C(C)(C)COP(=O)([O-])OP(=O)([O-])OC[C@H]1O[C@@H](N2C=NC3=C2N=CN=C3N)[C@H](O)[C@@H]1OP(=O)([O-])[O-]
- Lysophosphatidic acid (homo sapiens) (MNXM734214; biggM:alpa_hs), C21H41O7P, charge 0, SMILES CCCCCCCC/C=C\CCCCCCCC(=O)OCC(O)COP(=O)(O)O
- phosphatidate(2-) (MNXM1564049; vmhM:pa_hs), C5H5O8P*2, charge -2, SMILES [*]C(=O)OCC(COP(=O)([O-])[O-])OC([*])=O
- CoA (MNXM727276; chebi:57287), C21H32N7O16P3S, charge -4, SMILES CC(C)(COP(=O)([O-])OP(=O)([O-])OC[C@H]1O[C@@H](N2C=NC3=C2N=CN=C3N)[C@H](O)[C@@H]1OP(=O)([O-])[O-])[C@@H](O)C(=O)NCCC(=O)NCCS

The same reaction in each source database:
- VMH AGPAT2: Lysophosphatidic Acid + Palmitoyl-CoA (n-C16:0CoA) => Coenzyme A + phosphatidate(2-)
